Regulon: PhnR2 regulon
Species: Cupriavidus taiwanensis
Database: RegPrecise 3
Biological process: 2-aminoethylphosphonate utilization
Effector: 2-aminoethylphosphonate
Regulator family: GntR/Others
Regulator locus tag: RALTA_B1650
Regulog: PhnR2 - Ralstonia
Regulator type: Transcription factor
Size: 7 genes in 2 operons
Method: comparative genomics reconstruction; positions are relative to the first gene's start codon

Regulated operons:
Operon phnS-phnT-phnUV-phnW
  Site: ATTGTCAACAAT at -175 (score 5.2)
  phnS (RALTA_B1651): 2-aminoethylphosphonate ABC transporter, periplasmic binding component (TC 3.A.1.9.1)
  phnT (RALTA_B1652): 2-aminoethylphosphonate ABC transporter, ATP-binding protein (TC 3.A.1.9.1)
  phnUV (RALTA_B1653): A2-aminoethylphosphonate ABC transporter, permease protein (TC 3.A.1.9.1)
  phnW (RALTA_B1654): 2-aminoethylphosphonate:pyruvate aminotransferase (EC 2.6.1.37)
Operon phnR2-h16_B1948-h16_B1947
  Site: ATTGTTGACAAT at -83 (score 5.2)
  phnR2 (RALTA_B1650): 2-aminoethylphosphonate uptake and metabolism regulator, GntR family
  h16_B1948 (RALTA_B1649): Phosphonoacetate hydrolase (EC 3.11.1.2)
  h16_B1947 (RALTA_B1648): Aldehyde dehydrogenase
